# AT4G31250
Organism: Arabidopsis thaliana

Ligands in cell-cell communication lists:
1. AT1G24140: listed by PlantPhoneDB; from orthologs
2. AT1G59970: listed by PlantPhoneDB; from orthologs
3. MMP: listed by PlantPhoneDB; from orthologs
4. PAP3 (Purple acid phosphatase 3): listed by PlantPhoneDB; from IntAct